# (S)-Norreticuline
KEGG compound C06520

[Properties]
* Formula: C18H21NO4
* Exact mass: 315.1471
* Mol weight: 315.36

[Reactions]
* S-Adenosyl-L-methionine + (S)-Norreticuline <=> S-Adenosyl-L-homocysteine + (S)-Reticuline (R05211, EC 2.1.1.115)
* S-Adenosyl-L-methionine + (S)-6-O-Methylnorlaudanosoline <=> S-Adenosyl-L-homocysteine + (S)-Norreticuline (R05212, EC 2.1.1.116)
* (S)-Norreticuline + S-Adenosyl-L-methionine <=> (S)-Norlaudanine + S-Adenosyl-L-homocysteine (R11731, EC 2.1.1.-)

[Pathways]
* Isoquinoline alkaloid biosynthesis (map00950)
* Biosynthesis of secondary metabolites (map01110)

[Classification]
* Phytochemical compounds > Alkaloids > Alkaloids derived from tyrosine > Isoquinoline alkaloids

[Cross-references]
* PubChem: 8751
* KNApSAcK: C00039868
* NIKKAJI: J836.243B
